LILRB4
Organism: Homo sapiens
Protein name: Leukocyte immunoglobulin-like receptor subfamily B member 4

Receptors in cell-cell communication lists:
LAIR1 (Leukocyte-associated immunoglobulin-like receptor 1): listed by CellPhoneDB (via LIANA), Cellinker (via LIANA), LIANA consensus, LRdb, NicheNet v2, connectomeDB2020; plasma membrane ligand; PMID 19283782
CNTFR (Ciliary neurotrophic factor receptor subunit alpha): listed by NicheNet v2